Biogenic amine synthesis
Danio rerio pathway, WikiPathways WP154
Classified as: biogenic amine biosynthetic pathway; dopamine degradation pathway

Biogenic amines are one of two broad classes of classical neurotransmitters (the other being amino acids) and include: acetylcholine, serotonin, histamine, and the catecholamines epinephrine, norepinephrine, and dopamine. Synthesis pathways for biogenic amines (in blue) follow solid arrows through enzymatic steps, while degradation steps follow the dashed arrows.

Source: http://www.whatislife.com/reader2/Metabolism/pathway/Neurotransmitter.html

Steps of the pathway (the order is not curated; it follows the arrows of the diagram):
1. Phenylalanine => Tyrosine (catalysed by pah)
2. Tyrosine => L-DOPA (catalysed by TH)
3. L-DOPA => Dopamine (catalysed by ddc)
4. Dopamine => Norepinephrine (catalysed by DBH)
5. Dopamine + Norepinephrine => degradation + Epinephrine (catalysed by MAOA, COMT (COMTa, COMPTb (comtd1a)); dashed line)
6. Norepinephrine => Epinephrine (catalysed by PNMT)
7. Tryptophane => 5-Hydroxy-tryptophan (catalysed by tph1 (tph1a))
8. 5-Hydroxy-tryptophan => Serotonin (catalysed by ddc)
9. Serotonin => Acetylserotonin (catalysed by aanat1)
10. Serotonin => degradation (catalysed by MAOA; dashed line)
11. Acetylserotonin => Melatonin (catalysed by ASMT)
12. Choline => Acetylcholine (catalysed by CHAT (chata))
13. Acetylcholine => degradation (catalysed by ache; dashed line)
14. Histidine => Histamine (catalysed by (HDC, ddc))
15. Glutamate => GABA (catalysed by (gad1 (gad1b), zgc:112198 (gad2)))

Gene products (16): gad1b, maoa, pnmt, hdc, aanat1, comta, ddc, dbh, chata, tph1a, asmt, pah, ache, gad2, th, comtd1a

Small molecules: Acetylserotonin, Epinephrine, Tryptophane, Choline, Serotonin, Dopamine, Norepinephrine, Histamine, Melatonin, Tyrosine, Phenylalanine, Acetylcholine, Histidine, 5-Hydroxy-tryptophan, L-DOPA, GABA, Glutamate

Diagram labels: Synthesis pathways for biogenic amines (in blue) follow solid arrows through enzymatic steps, while degradation steps follow the dashed arrows.
Notes on components:
- MAOA: Not in BridgeDb?!
- PNMT: Not in BridgeDb?!
References:
- Purves, Dale et al. (2001) Neuroscience http://www.ncbi.nlm.nih.gov/bookshelf/br.fcgi?book=neurosci&part=A405.